Enzyme: ornithine lipid N-methyltransferase
EC 2.1.1.344
Class: Transferases > Transferring one-carbon groups > Methyltransferases
Systematic name: S-adenosyl-L-methionine:ornithine lipid N-methyltransferase
Also called: olsG (gene name)

## Reaction
- 3 S-adenosyl-L-methionine + an ornithine lipid = 3 S-adenosyl-L-homocysteine + an N,N,N-trimethylornithine lipid (overall reaction)
- (1a) S-adenosyl-L-methionine + an ornithine lipid = S-adenosyl-L-homocysteine + an N-methylornithine lipid
- (1b) S-adenosyl-L-methionine + an N-methylornithine lipid = S-adenosyl-L-homocysteine + an N,N-dimethylornithine lipid
- (1c) S-adenosyl-L-methionine + an N,N-dimethylornithine lipid = S-adenosyl-L-homocysteine + an N,N,N-trimethylornithine lipid

## Reactions in KEGG
- 3 S-Adenosyl-L-methionine + Ornithine lipid <=> 3 S-Adenosyl-L-homocysteine + N,N,N-Trimethylornithine lipid (R11797)
- S-Adenosyl-L-methionine + Ornithine lipid <=> S-Adenosyl-L-homocysteine + N-Methylornithine lipid (R11798)
- S-Adenosyl-L-methionine + N-Methylornithine lipid <=> S-Adenosyl-L-homocysteine + N,N-Dimethylornithine lipid (R11799)
- S-Adenosyl-L-methionine + N,N-Dimethylornithine lipid <=> S-Adenosyl-L-homocysteine + N,N,N-Trimethylornithine lipid (R11800)

## Substrates
- S-adenosyl-L-methionine; ornithine lipid; N-methylornithine lipid; N,N-dimethylornithine lipid

## Products
- S-adenosyl-L-homocysteine; N,N,N-trimethylornithine lipid; N-methylornithine lipid; N,N-dimethylornithine lipid

## Comment
- The enzyme, characterized from the bacterium Singulisphaera acidiphila, catalyses three successive methylations of the terminal delta-nitrogen in ornithine lipids.

## Orthologs
- ornithine lipid N-methyltransferase (olsG, K22309)

## History
- EC 2.1.1.344 created 2017

## References
- Escobedo-Hinojosa WI et al. OlsG (Sinac_1600) Is an Ornithine Lipid N-Methyltransferase from the Planctomycete Singulisphaera acidiphila. J Biol Chem 290:15102-11 (2015) PMID:25925947
